Dichlorodiphenyl Dichloroethylene (part 2 of 2)
Homo sapiens, Comparative Toxicogenomics Database, MeSH D003633

- Dichlorodiphenyl Dichloroethylene binds to and results in increased activity of ESR1 protein (PMID 29162470, 33049310)
- Dichlorodiphenyl Dichloroethylene inhibits the reaction [[Dihydrotestosterone co-treated with Estradiol] results in decreased expression of ESR1 protein] (PMID 18275596)
- Dichlorodiphenyl Dichloroethylene inhibits the reaction [Estradiol binds to ESR1 protein] (PMID 14579009)
- Fulvestrant inhibits the reaction [Dichlorodiphenyl Dichloroethylene results in decreased expression of ESR1 mRNA] (PMID 20206645)
- Dichlorodiphenyl Dichloroethylene promotes the reaction [[1-Methyl-3-isobutylxanthine co-treated with Dexamethasone co-treated with INS protein] results in increased expression of FABP4 mRNA] (PMID 26200599)
- Dichlorodiphenyl Dichloroethylene promotes the reaction [[1-Methyl-3-isobutylxanthine co-treated with Dexamethasone co-treated with INS protein] results in increased expression of FASN mRNA] (PMID 26200599)
- Dichlorodiphenyl Dichloroethylene inhibits the reaction [Metribolone results in decreased expression of FOLH1 mRNA] (PMID 25682698)
- Dichlorodiphenyl Dichloroethylene promotes the reaction [[FSHB protein results in increased activity of FSHR protein] which results in increased abundance of Cyclic AMP] (PMID 26895433)
- Acetylcysteine inhibits the reaction [Dichlorodiphenyl Dichloroethylene results in decreased expression of GCLC mRNA] (PMID 25263748)
- Acetylcysteine inhibits the reaction [Dichlorodiphenyl Dichloroethylene results in decreased expression of GCLC protein] (PMID 25263748)
- benzyloxycarbonylleucyl-leucyl-leucine aldehyde inhibits the reaction [Dichlorodiphenyl Dichloroethylene results in decreased expression of GCLC mRNA] (PMID 25263748)
- benzyloxycarbonylleucyl-leucyl-leucine aldehyde inhibits the reaction [Dichlorodiphenyl Dichloroethylene results in decreased expression of GCLC protein] (PMID 25263748)
- [Hexachlorocyclohexane co-treated with Aldrin co-treated with Dieldrin co-treated with Endrin co-treated with Dichlorodiphenyl Dichloroethylene co-treated with Dichlorodiphenyldichloroethane co-treated with DDT co-treated with Simvastatin] results in decreased expression of GFRA1 mRNA (PMID 28263720)
- GLI1 affects the reaction [Dichlorodiphenyl Dichloroethylene results in increased expression of MYC protein] (PMID 25386960)
- [perfluorooctanoic acid co-treated with perfluorooctane sulfonic acid co-treated with Dichlorodiphenyl Dichloroethylene co-treated with 2,4,5,2',4',5'-hexachlorobiphenyl co-treated with Hexachlorobenzene] results in increased expression of HSD3B1 mRNA (PMID 34311058)
- [perfluorooctanoic acid co-treated with perfluorooctane sulfonic acid co-treated with Dichlorodiphenyl Dichloroethylene co-treated with 2,4,5,2',4',5'-hexachlorobiphenyl co-treated with Hexachlorobenzene] results in increased expression of HSD3B1 protein (PMID 34311058)
- STF-31 inhibits the reaction [[perfluorooctanoic acid co-treated with perfluorooctane sulfonic acid co-treated with Dichlorodiphenyl Dichloroethylene co-treated with 2,4,5,2',4',5'-hexachlorobiphenyl co-treated with Hexachlorobenzene] results in increased expression of HSD3B1 protein] (PMID 34311058)
- Dichlorodiphenyl Dichloroethylene inhibits the reaction [Metribolone results in increased expression of IGF1 mRNA] (PMID 25682698)
- [perfluorooctanoic acid co-treated with perfluorooctane sulfonic acid co-treated with Dichlorodiphenyl Dichloroethylene co-treated with 2,4,5,2',4',5'-hexachlorobiphenyl co-treated with Hexachlorobenzene] results in increased phosphorylation of IGF1R protein (PMID 33571556)
- [DDT co-treated with Dichlorodiphenyl Dichloroethylene] results in increased expression of IL4 protein (PMID 12696651)
- [Dichlorodiphenyl Dichloroethylene co-treated with [1-Methyl-3-isobutylxanthine co-treated with Dexamethasone co-treated with INS protein]] results in increased expression of PPARG mRNA (PMID 26200599)
- Dichlorodiphenyl Dichloroethylene promotes the reaction [[1-Methyl-3-isobutylxanthine co-treated with Dexamethasone co-treated with INS protein] results in increased expression of LEP mRNA] (PMID 26200599)
- Dichlorodiphenyl Dichloroethylene promotes the reaction [[1-Methyl-3-isobutylxanthine co-treated with Dexamethasone co-treated with INS protein] results in increased expression of SLC2A4 mRNA] (PMID 26200599)
- Dichlorodiphenyl Dichloroethylene promotes the reaction [[1-Methyl-3-isobutylxanthine co-treated with Dexamethasone co-treated with INS protein] results in increased expression of SREBF1 mRNA] (PMID 26200599)
- Dichlorodiphenyl Dichloroethylene promotes the reaction [Glucose results in increased secretion of INS protein] (PMID 35563431)
- [Dichlorodiphenyldichloroethane co-treated with Dichlorodiphenyl Dichloroethylene co-treated with 2,2-(2-chlorophenyl-4'-chlorophenyl)-1,1-dichloroethene co-treated with Aldrin co-treated with Dieldrin] results in increased expression of KIT mRNA (PMID 19422813)
- [Hexachlorocyclohexane co-treated with Aldrin co-treated with Dieldrin co-treated with Endrin co-treated with Dichlorodiphenyl Dichloroethylene co-treated with Dichlorodiphenyldichloroethane co-treated with DDT co-treated with Simvastatin] results in increased expression of KIT mRNA (PMID 28263720)
- Dichlorodiphenyl Dichloroethylene inhibits the reaction [Metribolone results in increased expression of KLK3 mRNA] (PMID 25682698)
- Dichlorodiphenyl Dichloroethylene inhibits the reaction [Metribolone results in increased expression of KLK3 protein] (PMID 25682698)
- [Hexachlorocyclohexane co-treated with Aldrin co-treated with Dieldrin co-treated with Endrin co-treated with Dichlorodiphenyl Dichloroethylene co-treated with Dichlorodiphenyldichloroethane co-treated with DDT co-treated with Simvastatin] results in decreased expression of LRRC2 mRNA (PMID 28263720)
- [Hexachlorocyclohexane co-treated with Aldrin co-treated with Dieldrin co-treated with Endrin co-treated with Dichlorodiphenyl Dichloroethylene co-treated with Dichlorodiphenyldichloroethane co-treated with DDT co-treated with Simvastatin] results in decreased expression of MERTK mRNA (PMID 28263720)
- [perfluorooctanoic acid co-treated with perfluorooctane sulfonic acid co-treated with Dichlorodiphenyl Dichloroethylene co-treated with 2,4,5,2',4',5'-hexachlorobiphenyl co-treated with Hexachlorobenzene] results in increased expression of and results in increased activity of MMP2 protein (PMID 33571556)
- [perfluorooctanoic acid co-treated with perfluorooctane sulfonic acid co-treated with Dichlorodiphenyl Dichloroethylene co-treated with 2,4,5,2',4',5'-hexachlorobiphenyl co-treated with Hexachlorobenzene] results in increased expression of MMP2 mRNA (PMID 33571556)
- picropodophyllin inhibits the reaction [[perfluorooctanoic acid co-treated with perfluorooctane sulfonic acid co-treated with Dichlorodiphenyl Dichloroethylene co-treated with 2,4,5,2',4',5'-hexachlorobiphenyl co-treated with Hexachlorobenzene] results in increased activity of MMP2 protein] (PMID 33571556)
- Acetylcysteine inhibits the reaction [Dichlorodiphenyl Dichloroethylene results in increased expression of NCF1 mRNA] (PMID 28273962)
- Acetylcysteine inhibits the reaction [Dichlorodiphenyl Dichloroethylene results in decreased expression of NFE2L2 mRNA] (PMID 25263748)
- Acetylcysteine inhibits the reaction [Dichlorodiphenyl Dichloroethylene results in decreased expression of NFE2L2 protein] (PMID 25263748)
- benzyloxycarbonylleucyl-leucyl-leucine aldehyde inhibits the reaction [Dichlorodiphenyl Dichloroethylene results in decreased expression of NFE2L2 mRNA] (PMID 25263748)
- benzyloxycarbonylleucyl-leucyl-leucine aldehyde inhibits the reaction [Dichlorodiphenyl Dichloroethylene results in decreased expression of NFE2L2 protein] (PMID 25263748)
- Acetylcysteine inhibits the reaction [Dichlorodiphenyl Dichloroethylene results in increased expression of NOS3 mRNA] (PMID 28273962)
- Dichlorodiphenyl Dichloroethylene binds to and results in increased activity of NR1I2 protein (PMID 20686338, 21115097, 33049310)
- Dichlorodiphenyl Dichloroethylene inhibits the reaction [Hydrocortisone results in increased activity of NR3C1 protein] (PMID 26647222)
- Dichlorodiphenyl Dichloroethylene inhibits the reaction [Aldosterone affects the localization of NR3C2 protein] (PMID 29149346)
- Dichlorodiphenyl Dichloroethylene inhibits the reaction [Aldosterone results in increased activity of NR3C2 protein] (PMID 29149346)
- [Hexachlorocyclohexane co-treated with Aldrin co-treated with Dieldrin co-treated with Endrin co-treated with Dichlorodiphenyl Dichloroethylene co-treated with Dichlorodiphenyldichloroethane co-treated with DDT co-treated with Simvastatin] results in increased expression of NTRK1 mRNA (PMID 28263720)
- [Hexachlorocyclohexane co-treated with Aldrin co-treated with Dieldrin co-treated with Endrin co-treated with Dichlorodiphenyl Dichloroethylene co-treated with Dichlorodiphenyldichloroethane co-treated with DDT co-treated with Simvastatin] results in increased expression of NTRK2 mRNA (PMID 28263720)
- [Dichlorodiphenyldichloroethane co-treated with Dichlorodiphenyl Dichloroethylene co-treated with 2,2-(2-chlorophenyl-4'-chlorophenyl)-1,1-dichloroethene co-treated with Aldrin co-treated with Dieldrin] results in increased expression of PDGFRA mRNA (PMID 19422813)
- [Dichlorodiphenyldichloroethane co-treated with Dichlorodiphenyl Dichloroethylene co-treated with 2,2-(2-chlorophenyl-4'-chlorophenyl)-1,1-dichloroethene co-treated with Aldrin co-treated with Dieldrin] results in increased expression of PDGFRB mRNA (PMID 19422813)
- [Hexachlorocyclohexane co-treated with Aldrin co-treated with Dieldrin co-treated with Endrin co-treated with Dichlorodiphenyl Dichloroethylene co-treated with Dichlorodiphenyldichloroethane co-treated with DDT co-treated with Simvastatin] results in increased expression of PDGFRB mRNA (PMID 28263720)
- Dichlorodiphenyl Dichloroethylene inhibits the reaction [16 alpha-ethyl-21-hydroxy-19-nor-4-pregnene-3,20-dione results in increased activity of PGR protein] (PMID 26022396)
- Dichlorodiphenyl Dichloroethylene inhibits the reaction [Progesterone binds to PGR protein] (PMID 14579009)
- Dichlorodiphenyl Dichloroethylene inhibits the reaction [Progesterone results in increased expression of PGR protein] (PMID 18262749)
- Fulvestrant inhibits the reaction [Dichlorodiphenyl Dichloroethylene results in increased expression of PGR mRNA] (PMID 20206645)
- Dichlorodiphenyl Dichloroethylene promotes the reaction [Oleic Acid results in increased expression of PLIN2 protein] (PMID 38092172)
- [Oleic Acid co-treated with Dichlorodiphenyl Dichloroethylene] results in increased expression of PLIN2 mRNA (PMID 38092172)
- [Oleic Acid co-treated with Dichlorodiphenyl Dichloroethylene] results in increased expression of PLIN2 protein (PMID 38092172)
- [Hexachlorocyclohexane co-treated with Aldrin co-treated with Dieldrin co-treated with Endrin co-treated with Dichlorodiphenyl Dichloroethylene co-treated with Dichlorodiphenyldichloroethane co-treated with DDT co-treated with Simvastatin] results in decreased expression of PLXND1 mRNA (PMID 28263720)
- [Hexachlorocyclohexane co-treated with Aldrin co-treated with Dieldrin co-treated with Endrin co-treated with Dichlorodiphenyl Dichloroethylene co-treated with Dichlorodiphenyldichloroethane co-treated with DDT co-treated with Simvastatin] results in decreased expression of RET mRNA (PMID 28263720)
- [Oleic Acid co-treated with Dichlorodiphenyl Dichloroethylene] results in decreased expression of SCD mRNA (PMID 38092172)
- [Environmental Pollutants results in increased abundance of Dichlorodiphenyl Dichloroethylene] which results in increased methylation of SLC16A2 promoter (PMID 31272017)
- [perfluorooctanoic acid co-treated with perfluorooctane sulfonic acid co-treated with Dichlorodiphenyl Dichloroethylene co-treated with 2,4,5,2',4',5'-hexachlorobiphenyl co-treated with Hexachlorobenzene] results in decreased expression of SLC2A4 mRNA (PMID 34311058)
- [perfluorooctanoic acid co-treated with perfluorooctane sulfonic acid co-treated with Dichlorodiphenyl Dichloroethylene co-treated with 2,4,5,2',4',5'-hexachlorobiphenyl co-treated with Hexachlorobenzene] results in decreased expression of SLC2A4 protein (PMID 34311058)
- STF-31 inhibits the reaction [[perfluorooctanoic acid co-treated with perfluorooctane sulfonic acid co-treated with Dichlorodiphenyl Dichloroethylene co-treated with 2,4,5,2',4',5'-hexachlorobiphenyl co-treated with Hexachlorobenzene] results in decreased expression of SLC2A4 mRNA] (PMID 34311058)
- STF-31 inhibits the reaction [[perfluorooctanoic acid co-treated with perfluorooctane sulfonic acid co-treated with Dichlorodiphenyl Dichloroethylene co-treated with 2,4,5,2',4',5'-hexachlorobiphenyl co-treated with Hexachlorobenzene] results in decreased expression of SLC2A4 protein] (PMID 34311058)
- [Oleic Acid co-treated with Dichlorodiphenyl Dichloroethylene] results in decreased expression of SREBF1 mRNA (PMID 38092172)
- [Dichlorodiphenyl Dichloroethylene co-treated with Dihydrotestosterone co-treated with Estradiol] results in increased expression of TFF1 mRNA (PMID 18275596)
- Fulvestrant inhibits the reaction [Dichlorodiphenyl Dichloroethylene results in increased expression of TFF1 mRNA] (PMID 20206645)
- Dichlorodiphenyl Dichloroethylene inhibits the reaction [endotoxin, Escherichia coli results in increased expression of TNF protein] (PMID 28412309)
- Dichlorodiphenyl Dichloroethylene affects the expression of and affects the secretion of TSHB protein (PMID 19750101)

Effects on cell and tissue processes:
- Dichlorodiphenyl Dichloroethylene results in decreased aerobic electron transport chain, in Hep G2 Cells (PMID 28397872)
- Acetylcysteine inhibits the reaction [Dichlorodiphenyl Dichloroethylene results in increased apoptotic process], in Leukocytes, Mononuclear (PMID 15820723)
- Dichlorodiphenyl Dichloroethylene results in increased apoptotic process, in Leukocytes, Mononuclear (PMID 15820723)
- [perfluorooctanoic acid co-treated with perfluorooctane sulfonic acid co-treated with Dichlorodiphenyl Dichloroethylene co-treated with 2,4,5,2',4',5'-hexachlorobiphenyl co-treated with Hexachlorobenzene] affects ATP metabolic process, in Granulosa Cells, Cell Line, Transformed (PMID 34311058)
- [[perfluorooctanoic acid co-treated with perfluorooctane sulfonic acid co-treated with Dichlorodiphenyl Dichloroethylene co-treated with 2,4,5,2',4',5'-hexachlorobiphenyl co-treated with Hexachlorobenzene] affects ATP metabolic process] which results in increased abundance of Adenosine Triphosphate, in Granulosa Cells, Cell Line, Transformed (PMID 34311058)
- IGF1R protein affects the reaction [[perfluorooctanoic acid co-treated with perfluorooctane sulfonic acid co-treated with Dichlorodiphenyl Dichloroethylene co-treated with 2,4,5,2',4',5'-hexachlorobiphenyl co-treated with Hexachlorobenzene] results in increased cell chemotaxis], in Ovary, Cell Line, Tumor, Spheroids, Cellular (PMID 33571556)
- [perfluorooctanoic acid co-treated with perfluorooctane sulfonic acid co-treated with Dichlorodiphenyl Dichloroethylene co-treated with 2,4,5,2',4',5'-hexachlorobiphenyl co-treated with Hexachlorobenzene] results in increased cell chemotaxis, in Ovary, Cell Line, Tumor, Spheroids, Cellular (PMID 33571556)
- Dichlorodiphenyl Dichloroethylene results in decreased cell migration, in Breast, Cell Line, Tumor (PMID 23913582)
- Dichlorodiphenyl Dichloroethylene results in increased cell migration, in MCF-7 Cells (PMID 23913582)
- Dichlorodiphenyl Dichloroethylene results in increased cell migration, in Ovary, Cell Line, Tumor (PMID 33571556)
- [perfluorooctanoic acid co-treated with perfluorooctane sulfonic acid co-treated with Dichlorodiphenyl Dichloroethylene co-treated with 2,4,5,2',4',5'-hexachlorobiphenyl co-treated with Hexachlorobenzene] results in increased cell migration, in Ovary, Cell Line, Tumor (PMID 33571556)
- Dichlorodiphenyl Dichloroethylene results in decreased cell population proliferation, in MCF-7 Cells (PMID 23913582)
- Dichlorodiphenyl Dichloroethylene results in decreased cell population proliferation, in HEK293 Cells (PMID 17599374)
- [perfluorooctanoic acid co-treated with perfluorooctane sulfonic acid co-treated with Dichlorodiphenyl Dichloroethylene co-treated with 2,4,5,2',4',5'-hexachlorobiphenyl co-treated with Hexachlorobenzene] results in increased cellular metabolic process, in Granulosa Cells, Cell Line, Transformed, Mitochondria (PMID 34311058)
- Dichlorodiphenyl Dichloroethylene affects chromatin organization, in Spermatozoa (PMID 15687046)
- Dichlorodiphenyl Dichloroethylene results in decreased cognition, in Brain (PMID 16818570, 26414943)
- Dichlorodiphenyl Dichloroethylene results in decreased cysteine-type peptidase activity, in Insulin-Secreting Cells, Cell Line, Transformed (PMID 35563431)
- Dichlorodiphenyl Dichloroethylene affects developmental growth (PMID 25014249)
- Dichlorodiphenyl Dichloroethylene affects developmental growth, in Fetus (PMID 25095280)
- Dichlorodiphenyl Dichloroethylene results in increased developmental growth, in Body Regions (PMID 25742056)
- Dichlorodiphenyl Dichloroethylene results in decreased DNA methylation, in Blood (PMID 20064773)
- Dichlorodiphenyl Dichloroethylene results in increased DNA methylation, in Serum (PMID 23933504)
- [DDT results in increased abundance of Dichlorodiphenyl Dichloroethylene] which affects DNA methylation on cytosine within a CG sequence, in Semen, Spermatozoa (PMID 38294233)
- [perfluorooctanoic acid co-treated with perfluorooctane sulfonic acid co-treated with Dichlorodiphenyl Dichloroethylene co-treated with 2,4,5,2',4',5'-hexachlorobiphenyl co-treated with Hexachlorobenzene] results in decreased establishment of endothelial barrier, in Ovary, Cell Line, Tumor, Spheroids, Cellular (PMID 33571556)
- Dichlorodiphenyl Dichloroethylene affects gene expression, in Colon (PMID 25386960)
- [perfluorooctanoic acid co-treated with perfluorooctane sulfonic acid co-treated with Dichlorodiphenyl Dichloroethylene co-treated with 2,4,5,2',4',5'-hexachlorobiphenyl co-treated with Hexachlorobenzene] results in decreased glucose import, in Granulosa Cells, Cell Line, Transformed (PMID 34311058)
- Dichlorodiphenyl Dichloroethylene results in increased growth, in Body Regions (PMID 23963708)
- Dichlorodiphenyl Dichloroethylene affects head development (PMID 25014249)
- Dichlorodiphenyl Dichloroethylene affects heme biosynthetic process, in Liver (PMID 18941586)
- [DDT results in increased abundance of Dichlorodiphenyl Dichloroethylene] which affects histone H3-K4 trimethylation, in Semen, Spermatozoa (PMID 38294233)
- Dichlorodiphenyl Dichloroethylene affects humoral immune response, in Blood (PMID 15831097)
- Dichlorodiphenyl Dichloroethylene results in decreased IgA receptor activity, in Serum (PMID 26649893)
- Dichlorodiphenyl Dichloroethylene results in decreased IgG receptor activity, in Serum (PMID 26649893)
- Dichlorodiphenyl Dichloroethylene affects immunoglobulin production, in Blood (PMID 15831097)
- Dichlorodiphenyl Dichloroethylene results in increased lipid droplet formation, in Liver, Cell Line, Transformed (PMID 38092172)
- Dichlorodiphenyl Dichloroethylene results in increased lipid droplet formation, in Hep G2 Cells (PMID 39778647)
- [Oleic Acid co-treated with Dichlorodiphenyl Dichloroethylene] results in increased lipid droplet formation, in Liver, Cell Line, Transformed (PMID 38092172)
- Dichlorodiphenyl Dichloroethylene affects lymphocyte mediated immunity, in Blood (PMID 15831097)
- Dichlorodiphenyl Dichloroethylene affects male meiosis chromosome separation, in Spermatids (PMID 26535963)
- Dichlorodiphenyl Dichloroethylene affects menarche, in Serum (PMID 16299097)
- Dichlorodiphenyl Dichloroethylene affects metabolic process, in Cells (PMID 19165398)
- Dichlorodiphenyl Dichloroethylene inhibits the reaction [Aldosterone results in increased mineralocorticoid receptor signaling pathway], in Muscle, Smooth, Vascular, Cells, Cultured (PMID 29149346)
- [perfluorooctanoic acid co-treated with perfluorooctane sulfonic acid co-treated with Dichlorodiphenyl Dichloroethylene co-treated with 2,4,5,2',4',5'-hexachlorobiphenyl co-treated with Hexachlorobenzene] results in increased mitochondrion organization, in Granulosa Cells, Cell Line, Transformed, Mitochondria (PMID 34311058)
- Dichlorodiphenyl Dichloroethylene inhibits the reaction [Aldosterone results in increased negative regulation of cell population proliferation], in Liver, Cell Line, Tumor (PMID 29149346)
- Dichlorodiphenyl Dichloroethylene results in increased negative regulation of DNA-binding transcription factor activity, in Osteoblasts, Cell Line, Tumor (PMID 26022396)
- [Dichlorodiphenyl Dichloroethylene results in increased negative regulation of DNA-binding transcription factor activity] which results in decreased susceptibility to Dihydrotestosterone, in Osteoblasts, Cell Line, Tumor (PMID 26022396)
- Dichlorodiphenyl Dichloroethylene affects ovulation cycle process, in Serum (PMID 16299097)
- [perfluorooctanoic acid co-treated with perfluorooctane sulfonic acid co-treated with Dichlorodiphenyl Dichloroethylene co-treated with 2,4,5,2',4',5'-hexachlorobiphenyl co-treated with Hexachlorobenzene] results in increased oxidative phosphorylation, in Granulosa Cells, Cell Line, Transformed, Mitochondria (PMID 34311058)
- Dichlorodiphenyl Dichloroethylene affects phosphatidylcholine metabolic process, in Mesenchymal Stem Cells, Cells, Cultured, Adipocytes (PMID 38048832)
- [Dichlorodiphenyl Dichloroethylene affects phosphatidylcholine metabolic process] which results in increased export of Lysophosphatidylcholines, in Mesenchymal Stem Cells, Cells, Cultured, Adipocytes, Extracellular Fluid (PMID 38048832)
- Dichlorodiphenyl Dichloroethylene results in decreased positive regulation of ATP biosynthetic process, in Hep G2 Cells (PMID 28397872)
- Acetylcysteine inhibits the reaction [Dichlorodiphenyl Dichloroethylene results in increased positive regulation of cell population proliferation], in Hep G2 Cells (PMID 25263748)
- benzyloxycarbonylleucyl-leucyl-leucine aldehyde inhibits the reaction [Dichlorodiphenyl Dichloroethylene results in increased positive regulation of cell population proliferation], in Hep G2 Cells (PMID 25263748)
- Dichlorodiphenyl Dichloroethylene results in decreased positive regulation of cell population proliferation, in Monocytes, Cell Line, Tumor (PMID 28412309)
- Dichlorodiphenyl Dichloroethylene results in increased positive regulation of cell population proliferation, in Hep G2 Cells (PMID 25263748)
- Dichlorodiphenyl Dichloroethylene promotes the reaction [[1-Methyl-3-isobutylxanthine co-treated with Dexamethasone co-treated with INS protein] results in increased positive regulation of fat cell differentiation], in 3T3-L1 Cells (PMID 26200599)
- Acetylcysteine inhibits the reaction [Dichlorodiphenyl Dichloroethylene results in decreased positive regulation of glutathione biosynthetic process], in Hep G2 Cells (PMID 25263748)
- benzyloxycarbonylleucyl-leucyl-leucine aldehyde inhibits the reaction [Dichlorodiphenyl Dichloroethylene results in decreased positive regulation of glutathione biosynthetic process], in Hep G2 Cells (PMID 25263748)
- Dichlorodiphenyl Dichloroethylene results in decreased positive regulation of glutathione biosynthetic process, in Hep G2 Cells (PMID 25263748)
- Acetylcysteine inhibits the reaction [Dichlorodiphenyl Dichloroethylene results in decreased positive regulation of glutathione peroxidase activity], in Hep G2 Cells (PMID 25263748)
- Dichlorodiphenyl Dichloroethylene results in decreased positive regulation of glutathione peroxidase activity, in Hep G2 Cells (PMID 25263748)
- Dichlorodiphenyl Dichloroethylene results in increased positive regulation of intracellular estrogen receptor signaling pathway, in Osteoblasts, Cell Line, Tumor (PMID 26022396)
- Dichlorodiphenyl Dichloroethylene results in decreased positive regulation of mitochondrial membrane potential, in Hep G2 Cells (PMID 28397872)
- [perfluorooctanoic acid co-treated with perfluorooctane sulfonic acid co-treated with Dichlorodiphenyl Dichloroethylene co-treated with 2,4,5,2',4',5'-hexachlorobiphenyl co-treated with Hexachlorobenzene] results in increased positive regulation of mitochondrial membrane potential, in Granulosa Cells, Cell Line, Transformed, Mitochondria (PMID 34311058)
- Dichlorodiphenyl Dichloroethylene results in decreased positive regulation of mitochondrion organization, in Hep G2 Cells (PMID 28397872)
- Acetylcysteine inhibits the reaction [Dichlorodiphenyl Dichloroethylene results in increased positive regulation of reactive oxygen species biosynthetic process], in Hep G2 Cells (PMID 25263748)
- Dichlorodiphenyl Dichloroethylene results in increased positive regulation of reactive oxygen species biosynthetic process, in Hep G2 Cells (PMID 25263748)
- Dichlorodiphenyl Dichloroethylene promotes the reaction [[1-Methyl-3-isobutylxanthine co-treated with Dexamethasone co-treated with INS protein] results in increased positive regulation of sequestering of triglyceride], in 3T3-L1 Cells (PMID 26200599)
- Dichlorodiphenyl Dichloroethylene affects positive regulation of signaling, in Colon (PMID 25386960)
- Dichlorodiphenyl Dichloroethylene results in decreased progesterone receptor signaling pathway, in Osteoblasts, Cell Line, Tumor (PMID 26022396)
- [Dichlorodiphenyl Dichloroethylene results in decreased progesterone receptor signaling pathway] which results in decreased susceptibility to 16 alpha-ethyl-21-hydroxy-19-nor-4-pregnene-3,20-dione, in Osteoblasts, Cell Line, Tumor (PMID 26022396)
- [perfluorooctanoic acid co-treated with perfluorooctane sulfonic acid co-treated with Dichlorodiphenyl Dichloroethylene co-treated with 2,4,5,2',4',5'-hexachlorobiphenyl co-treated with Hexachlorobenzene] affects progesterone secretion, in Granulosa Cells, Cell Line, Transformed (PMID 34311058)
- [[perfluorooctanoic acid co-treated with perfluorooctane sulfonic acid co-treated with Dichlorodiphenyl Dichloroethylene co-treated with 2,4,5,2',4',5'-hexachlorobiphenyl co-treated with Hexachlorobenzene] affects progesterone secretion] which results in increased secretion of Progesterone, in Granulosa Cells, Cell Line, Transformed (PMID 34311058)
- Dichlorodiphenyl Dichloroethylene affects psychomotor behavior (PMID 17431495)
- Acetylcysteine inhibits the reaction [Dichlorodiphenyl Dichloroethylene results in increased reactive oxygen species biosynthetic process], in Human Umbilical Vein Endothelial Cells, Cells, Cultured (PMID 28273962)
- Dichlorodiphenyl Dichloroethylene results in increased reactive oxygen species biosynthetic process, in Human Umbilical Vein Endothelial Cells, Cells, Cultured (PMID 28273962)
- [[Environmental Pollutants results in increased abundance of Dichlorodiphenyl Dichloroethylene] which affects regulation of DNA methylation] which results in increased methylation of DIO3 promoter, in Placenta (PMID 31272017)
- [[Environmental Pollutants results in increased abundance of Dichlorodiphenyl Dichloroethylene] which affects regulation of DNA methylation] which results in increased methylation of SLC16A2 promoter, in Placenta (PMID 31272017)
- Dichlorodiphenyl Dichloroethylene results in decreased regulation of respiratory system process, in Lung (PMID 31362153)
- [[Environmental Pollutants results in increased abundance of Dichlorodiphenyl Dichloroethylene] which affects regulation of thyroid hormone generation] which affects the abundance of Thyroxine, in Fetal Blood (PMID 25965908)
- [[Environmental Pollutants results in increased abundance of Dichlorodiphenyl Dichloroethylene] which affects regulation of thyroid hormone generation] which affects the abundance of Triiodothyronine, in Fetal Blood (PMID 25965908)
- Dichlorodiphenyl Dichloroethylene affects regulation of thyroid-stimulating hormone secretion, in Serum (PMID 19750101)
- Dichlorodiphenyl Dichloroethylene affects response to oxidative stress, in Colon (PMID 25386960)
- Dichlorodiphenyl Dichloroethylene results in increased response to oxidative stress, in Leukocytes, Mononuclear (PMID 15820723)
- Dichlorodiphenyl Dichloroethylene affects spermatogenesis, in Spermatozoa (PMID 15687046)
- Dichlorodiphenyl Dichloroethylene affects thyroid hormone metabolic process, in Serum (PMID 19750101)
